# LYRM1
Organism: Homo sapiens
Identifier: O43325
Protein name: LYR motif-containing protein 1

Regulation collected from pathway and interaction resources:
AR (Androgen receptor) regulates transcription of LYRM1 [HTRIdb; PMID 20610535]

Intercellular roles and location: intracellular